A biochemical reaction

Equation
Cyclopentanol + NAD+ <=> Cyclopentanone + NADH + H+

Compounds
* NAD+ (C00003, C21H28N7O14P2)
* NADH (C00004, C21H29N7O14P2)
* H+ (C00080, H)
* Cyclopentanone (C00557, C5H8O)
* Cyclopentanol (C02020, C5H10O)

Substrate-product pairs
* NAD+ / NADH (RC00001)
* Cyclopentanone / Cyclopentanol (RC00144)

Name of this reaction: cyclopentanol:NAD+ oxidoreductase
KEGG reaction R02553

Enzymes
* cyclopentanol dehydrogenase (EC 1.1.1.163)

Cross-references
* RHEA: 11731
